Mycophenolic Acid
Chlorocebus aethiops, Comparative Toxicogenomics Database, MeSH D009173

Effects on cell and tissue processes:
- Mycophenolic Acid analog results in decreased viral life cycle, in Vero Cells (PMID 30918074)
- Mycophenolic Acid results in decreased viral life cycle, in Vero Cells (PMID 30918074)
- Mycophenolic Acid results in decreased viral RNA genome replication, in Vero Cells (PMID 24323636)
